Organism: Escherichia coli O7:K1 (strain IAI39 / ExPEC)

Sub-pathway: dimethylallyl diphosphate from (2E)-4-hydroxy-3-methylbutenyl diphosphate
Step 1 of 1: 4-hydroxy-3-methylbut-2-enyl diphosphate reductase, gene ispH (ECIAI39_0030), UniProt B7NHD3, EC 1.17.7.4
  isopentenyl diphosphate + 2 oxidized [2Fe-2S]-[ferredoxin] + H2O = (2E)-4-hydroxy-3-methylbut-2-enyl diphosphate + 2 reduced [2Fe-2S]-[ferredoxin] + 2 H(+) [RHEA:24488]
  dimethylallyl diphosphate + 2 oxidized [2Fe-2S]-[ferredoxin] + H2O = (2E)-4-hydroxy-3-methylbut-2-enyl diphosphate + 2 reduced [2Fe-2S]-[ferredoxin] + 2 H(+) [RHEA:24825]
  Cofactors: [4Fe-4S] cluster
  Function: Catalyzes the conversion of 1-hydroxy-2-methyl-2-(E)-butenyl 4-diphosphate (HMBPP) into a mixture of isopentenyl diphosphate (IPP) and dimethylallyl diphosphate (DMAPP). Acts in the terminal step of the DOXP/MEP pathway for isoprenoid precursor biosynthesis.
  Evidence for the pathway: by sequence model

Sub-pathway: dimethylallyl diphosphate from isopentenyl diphosphate
Step 1 of 1: Isopentenyl-diphosphate Delta-isomerase, gene idi (ECIAI39_3305), UniProt B7NW30, EC 5.3.3.2
  isopentenyl diphosphate = dimethylallyl diphosphate [RHEA:23284]
  Cofactors: Mg(2+), Mn(2+)
  Location: Cytoplasm
  Function: Catalyzes the 1,3-allylic rearrangement of the homoallylic substrate isopentenyl (IPP) to its highly electrophilic allylic isomer, dimethylallyl diphosphate (DMAPP).
  Evidence for the pathway: by sequence model

Pathway: dimethylallyl diphosphate biosynthesis (isoprenoid biosynthesis) in Escherichia coli O7:K1 (strain IAI39 / ExPEC).
